MNXR130971: 3(or 17)beta-hydroxysteroid dehydrogenase

Reaction: NADH (MNXM10) + 4-Androsten-3alpha-ol-17-one (MNXM163197) = Androst-4-ene-3alpha,17beta-diol (MNXM163746) + NAD(+) (MNXM8)
Not balanced or not checked.
EC numbers: 1.1.1.51 (3(or 17)beta-hydroxysteroid dehydrogenase)

The same reaction in each source database:
- SABIO-RK 11978: NADH + H+ + 4-Androsten-3alpha-ol-17-one = NAD+ + Androst-4-ene-3alpha,17beta-diol
